Left side:
- (9Z,12Z)-octadecadienoyl-CoA [linoleoyl-CoA(4−)]: CHEBI:57383; formula C39H62N7O17P3S, charge -4; SMILES CCCCC/C=C\C/C=C\CCCCCCCC(=O)SCCNC(=O)CCNC(=O)[C@H](O)C(C)(C)COP(=O)([O-])OP(=O)([O-])OC[C@H]1O[C@@H](n2cnc3c(N)ncnc32)[C@H](O)[C@@H]1OP(=O)([O-])[O-]
- a 1-acyl-sn-glycero-3-phosphocholine [1-O-acyl-sn-glycero-3-phosphocholine]: CHEBI:58168; formula C9H19NO7PR, charge 0; SMILES [1*]C(=O)OC[C@@H](O)COP(=O)([O-])OCC[N+](C)(C)C
Right side:
- 1-acyl-2-(9Z,12Z)-octadecadienoyl-sn-glycero-3-phosphocholine [1-acyl-2-linoleoyl-sn-glycero-3-phosphocholine betaine]: CHEBI:60000; formula C27H49NO8PR, charge 0; SMILES *C(=O)OC[C@H](COP(=O)([O-])OCC[N+](C)(C)C)OC(=O)CCCCCCC/C=C\C/C=C\CCCCC
- CoA [coenzyme A(4−)]: CHEBI:57287; formula C21H32N7O16P3S, charge -4; SMILES CC(C)(COP(=O)([O-])OP(=O)([O-])OC[C@H]1O[C@@H](n2cnc3c(N)ncnc32)[C@H](O)[C@@H]1OP(=O)([O-])[O-])[C@@H](O)C(=O)NCCC(=O)NCCS
Reaction SMILES (left to right): CCCCC/C=C\C/C=C\CCCCCCCC(=O)SCCNC(=O)CCNC(=O)[C@H](O)C(C)(C)COP(=O)([O-])OP(=O)([O-])OC[C@H]1O[C@@H](N2C=NC3=C2N=CN=C3N)[C@H](O)[C@@H]1OP(=O)([O-])[O-].[1*]C(=O)OC[C@@H](O)COP(=O)([O-])OCC[N+](C)(C)C>>*C(=O)OC[C@H](COP(=O)([O-])OCC[N+](C)(C)C)OC(=O)CCCCCCC/C=C\C/C=C\CCCCC.CC(C)(COP(=O)([O-])OP(=O)([O-])OC[C@H]1O[C@@H](N2C=NC3=C2N=CN=C3N)[C@H](O)[C@@H]1OP(=O)([O-])[O-])[C@@H](O)C(=O)NCCC(=O)NCCS
Status: approved, chemically balanced.

Enzymes curated in Swiss-Prot (4 proteins, 4 organisms):
- Homo sapiens (Human): LPCAT3, Lysophospholipid acyltransferase 5 (Q6P1A2; physiological direction left-to-right; experimental; PMID:18782225)
- Bos taurus (Bovine): LPCAT3, Lysophospholipid acyltransferase 5 (Q3SZL3; physiological direction left-to-right; by similarity)
- Mus musculus (Mouse): Lpcat3, Lysophospholipid acyltransferase 5 (Q91V01; physiological direction left-to-right; by similarity)
- Rattus norvegicus (Rat): Lpcat3, Lysophospholipid acyltransferase 5 (Q5FVN0; physiological direction left-to-right; by similarity)

Literature: PMID:18782225

These participants make up RHEA:37563: (9Z,12Z)-octadecadienoyl-CoA + a 1-acyl-sn-glycero-3-phosphocholine = 1-acyl-2-(9Z,12Z)-octadecadienoyl-sn-glycero-3-phosphocholine + CoA
Gene Ontology function: GO:0047184 1-acylglycerophosphocholine O-acyltransferase activity
Specific form of: a 1-acyl-sn-glycero-3-phosphocholine + an acyl-CoA = a 1,2-diacyl-sn-glycero-3-phosphocholine + CoA (RHEA:12937)
General form of 2 reaction(s):
- (9Z,12Z)-octadecadienoyl-CoA + 1-hexadecanoyl-sn-glycero-3-phosphocholine = 1-hexadecanoyl-2-(9Z,12Z-octadecadienoyl)-sn-glycero-3-phosphocholine + CoA (RHEA:35995)
- 1-(9Z-octadecenoyl)-sn-glycero-3-phosphocholine + (9Z,12Z)-octadecadienoyl-CoA = 1-(9Z)-octadecenoyl-2-(9Z,12Z)-octadecadienoyl-sn-glycero-3-phosphocholine + CoA (RHEA:37391)
